MNXR171818: reaction in the MetaNetX namespace

Reaction: hexadecanoate + H(+) + 2-(9-oxononanoyl)-sn-glycero-3-phosphocholine = 1-hexadecanoyl-2-(9-oxononanoyl)-sn-glycero-3-phosphocholine + H2O
Mass and charge balanced.
Compounds:
- hexadecanoate (MNXM108; chebi:7896), C16H31O2, charge -1, SMILES CCCCCCCCCCCCCCCC(=O)[O-]
- H(+) (MNXM1; mnx:PROTON), H, charge 1, SMILES [H+]
- 2-(9-oxononanoyl)-sn-glycero-3-phosphocholine (MNXM748115; chebi:145783), C17H34NO8P, charge 0, SMILES C[N+](C)(C)CCOP(=O)([O-])OC[C@@H](CO)OC(=O)CCCCCCCC=O
- 1-hexadecanoyl-2-(9-oxononanoyl)-sn-glycero-3-phosphocholine (MNXM32946; chebi:61042), C33H64NO9P, charge 0, SMILES CCCCCCCCCCCCCCCC(=O)OC[C@H](COP(=O)([O-])OCC[N+](C)(C)C)OC(=O)CCCCCCCC=O
- H2O (WATER; mnx:WATER), H2O, charge 0, SMILES [H]O[H]

The same reaction in each source database:
- Rhea 62488: 1-hexadecanoyl-2-(9-oxononanoyl)-sn-glycero-3-phosphocholine + H2O = 2-(9-oxononanoyl)-sn-glycero-3-phosphocholine + hexadecanoate + H(+)
